A biochemical reaction

[Equation]
Alcohol + NAD+ <=> Aldehyde + NADH + H+

[Compounds]
NAD+ (C00003, C21H28N7O14P2)
NADH (C00004, C21H29N7O14P2)
Alcohol (C00069, HOR)
Aldehyde (C00071, CHOR)
H+ (C00080, H)

[Substrate-product pairs]
NAD+ / NADH (RC00001)

The reaction described above: alcohol:NAD+ oxidoreductase
KEGG reaction R07326

[Enzymes]
alcohol dehydrogenase [NAD(P)+] (EC 1.1.1.71)
